SynGO synapse annotation of Ncam1
GO-CAM causal activity model. Organism: Rattus norvegicus.
Rationale: Thin spines with small heads contained NCAM1 immunoreactivity. 6/2/2018 Pim - Based on the known transmembrane topology of the protein, the "integral component of ... membrane" term was chosen.. Experimental description: Figure legend Figure 5. NCAM-immunoreactive spines in the adult rat caudate nucleus.
Gene products: Ncam1

Annotated activities:
1. activity of Ncam1 [electron microscopy, immunodetection assay: PMID 2592994]
   occurs in: postsynaptic membrane (part of glutamatergic synapse (part of caudate-putamen)) [PMID 2592994]